Caption: Dose-dependent regulation of immune cell function by dopamine receptors (DRD). This figure illustrates the dual effects of dopamine on immune cells via DRD subtypes in a dose-dependent manner. At low dopamine concentrations (10⁻⁸ ~ 10⁻⁷M, left, green background), dopamine is secreted by sympathetic nerves or immune cells and binds to D1-like receptors (D1/D5) on NK cells and T cells. This activates the Gas/adenylate cyclase/cAMP/PKA pathway, enhancing NK cell cytotoxicity (with increased IFN-γ/TNF-α secretion) and reducing T cell PD-1 expression to promote proliferation and antitumor activity. At high dopamine concentrations (μM level, right, red background), excessive dopamine (from systemic secretion or stress) binds to D2-like receptors (D2/D3/D4), inhibiting adenylate cyclase via Gi to decrease cAMP and CREB phosphorylation. This suppresses NK cell cytotoxicity and T cell activation (reduced ERK1/2 phosphorylation, increased KLF2 expression, and decreased CD69/CD25/IL-2), inducing immune suppression. The narrow therapeutic window between the two concentration ranges poses a major challenge for clinical application of dopamine receptor modulators
Paper: The neuroimmune axis in breast cancer: from mechanistic insights to clinical applications. Yimao Wu, et al. BMC Med. 2026;24(NA). PMC13276998, F5
Pathway figure: Dose-dependent regulation of immune cell function by dopamine receptors (DRD)
